Canonical pathway analysis
Bilateral gene interaction hierarchy analysis of the cell death gene response emphasizes the significance of cell cycle genes following unilateral traumatic brain injury. Todd E. White, et al. BMC Genomics. 2016;17:130. PMC4765060, F5

Canonical pathway analysis. The apoptosis signaling pathway with all gene families, groups and complexes expanded to show the member genes and showing the relative expression values of potential GOI for TBI-I (a) and TBI-C (b) included in this pathway. red: relative increase in expression; green: relative decrease in expression; white: no change in expression; gold connections and outlines: expansion of gene families, groups and complexes in the original pathway

Candidate Homo sapiens genes, from OCR of the figure and alias matching: HRAS, KRAS, FAS, MRAS, TNFRSF1A, RRAS, MAPK4, TNFRSF18, CHUK, CASR, TRA, TRO, CYCS, RELA, HTRA2, DIABLO, ENDOG, CAD
